# nLc8Cer
KEGG glycan G00069
Also called: (Gal)4 (Glc)1 (GlcNAc)3 (Cer)1

[Properties]
* Mass: 1420.3 (Cer)
* Composition: (Gal)4 (Glc)1 (GlcNAc)3 (Cer)1

[Reactions]
* GDP-L-fucose + nLc8Cer <=> GDP + G00084 (R06039, EC 2.4.1.152, 2.4.1.65)
* UDP-D-galactose + nLc7Cer <=> UDP + nLc8Cer (R06097, EC 2.4.1.-)

[Pathways]
* Glycosphingolipid biosynthesis - lacto and neolacto series (map00601)

[Classification]
* Lipids > SP  Sphingolipids > SP05 Neutral glycosphingolipids > SP0505 Galbeta1-4GlcNAcbeta1-3Galbeta1-4Glc- (Neolacto series)
* Glycan epitopes [br08111.html]

[Cross-references]
* CCSD
* GlyTouCan: G77285LE
* LIPIDMAPS: LMSP0505BE00
* JCGGDB: JCGG-STR013319
* LipidBank: GSG1351
* GlycoEpitope: EP0140
